BioModels MODEL1308080002: Koch2005 - Sucrose breakdown pathway - Petri net

Organism: Solanum tuberosum
Publication: PMID 15546934
Annotated as: GO:0005982


Species
- Suc: symbol P0; initial 0; CHEBI:17992
- eSuc: symbol P1; initial 0; CHEBI:17992
- Glc: symbol P2; initial 0; CHEBI:17634
- Frc: symbol P3; initial 0; CHEBI:15824
- UDPglc: symbol P4; initial 0; CHEBI:18066
- G6P: symbol P5; initial 0; CHEBI:17665
- F6P: symbol P6; initial 0; CHEBI:15946
- G1P: symbol P7; initial 0; CHEBI:16218
- UDP: symbol P8; initial 0; CHEBI:17659
- UTP: symbol P9; initial 0; CHEBI:15713
- ATP: symbol P10; initial 0; CHEBI:15422
- ADP: symbol P11; initial 0; CHEBI:16761
- S6P: symbol P12; initial 0; CHEBI:57723
- Pi: symbol P13; initial 0; CHEBI:18367
- PP: symbol P14; initial 0; CHEBI:18361
- starch: symbol P15; initial 0; CHEBI:28018
- AMP: symbol P16; initial 0; CHEBI:16027

Reactions
1. SucTrans: eSuc => Suc
   UniProt Q43653
2. Inv: Suc => Frc + Glc
   UniProt Q9M4K8
3. HK: ATP + Glc => ADP + G6P
   UniProt O64390 HXK1
4. FK: ATP + Frc => ADP + F6P
   UniProt P37829
5. SPP: S6P => Suc + Pi
   UniProt A7LH88
6. StaSy(b): ATP + G6P => starch + ADP + PP
   UniProt P93568
7. Glyc(b): F6P + 29 ADP + 28 Pi => 29 ATP
8. ATPcons(b): ATP => ADP + Pi
   UniProt P60114 ATP9, UniProt Q27S65 atpA, UniProt Q2VEI9 atpH, UniProt Q2EH0
9. PPase: PP => 2 Pi
   UniProt Q43187 PPA1
10. rstarch: starch => (nothing)
11. geSuc: (nothing) => eSuc
12. SuSy: UDP + Suc => UDPglc + Frc
   UniProt P10691
13. SuSy_rev: UDPglc + Frc => UDP + Suc
   UniProt P10691
14. SPS: UDPglc + F6P => UDP + S6P
   UniProt Q43845 SPS
15. SPS_rev: UDP + S6P => UDPglc + F6P
   UniProt Q43845 SPS
16. PGI: G6P => F6P
   UniProt Q68HC9
17. PGM: G6P => G1P
   UniProt Q9M4G4 PGM1
18. PGI_rev: F6P => G6P
   UniProt Q68HC9
19. NDPkin: UDP + ATP => UTP + ADP
   UniProt D3U1X1
20. PGM_rev: G1P => G6P
   UniProt Q9M4G4 PGM1
21. UGPase_rev: G1P + UTP => UDPglc + PP
   UniProt P19595
22. NDPkin_rev: UTP + ADP => UDP + ATP
   UniProt D3U1X1
23. AdK: AMP + ATP => 2 ADP
   UniProt Q8HSW1 ADK
24. UGPase: PP + UDPglc => G1P + UTP
   UniProt P19595
25. AdK_rev: 2 ADP => ATP + AMP
   UniProt Q8HSW1 ADK